Methane metabolism (pathway)

ModelSEED model template for core metabolism, version 6. Each reaction is followed by the functional roles that bring it into a model.

ATP + CoA + Acetate => PPi + AMP + Acetyl-CoA + H+ (rxn00175; conditional)
  requires: Acetyl-coenzyme A synthetase (EC 6.2.1.1) OR Acetyl-CoA synthetase (EC 6.2.1.1) OR Acyl-CoA synthetases (AMP-forming)/AMP-acid ligases
Phosphate + Acetyl-CoA <=> CoA + Acetylphosphate (rxn00173; conditional)
  requires: Phosphate acetyltransferase (EC 2.3.1.8) OR Phosphate acetyltransferase (EC 2.3.1.8), ethanolamine utilization-specific
ATP + Acetate <=> ADP + Acetylphosphate (rxn00225; conditional)
  requires: Acetate kinase (EC 2.7.2.1) OR Propionate kinase, propanediol utilization (EC 2.7.2.1)
2-Phospho-D-glycerate <=> H2O + Phosphoenolpyruvate (rxn00459; conditional)
  requires: Enolase (EC 4.2.1.11)
Phosphate + Oxaloacetate + H+ <=> H2O + CO2 + Phosphoenolpyruvate (rxn00251; conditional)
  requires: Phosphoenolpyruvate carboxylase (EC 4.1.1.31) OR Phosphoenolpyruvate carboxylase, archaeal (EC 4.1.1.31)
Formaldehyde + D-Ribulose5-phosphate <=> D-arabino-6-Phospho-hex-3-ulose (rxn03643; conditional)
  requires: D-arabino-3-hexulose 6-phosphate formaldehyde lyase OR D-arabino-3-hexulose 6-phosphate formaldehyde-lyase (EC 4.1.2.43)
D-arabino-6-Phospho-hex-3-ulose <=> D-fructose-6-phosphate (rxn03644; conditional)
  requires: 6-phospho-3-hexuloisomerase OR 6-phospho-3-hexuloisomerase (EC 5.3.1.27)
ATP + D-fructose-6-phosphate => ADP + H+ + D-fructose-1,6-bisphosphate (rxn00545; conditional)
  requires: 6-phosphofructokinase class II (EC 2.7.1.11) OR 6-phosphofructokinase (EC 2.7.1.11)
H2O + D-fructose-1,6-bisphosphate => Phosphate + D-fructose-6-phosphate (rxn00549; conditional)
  requires: Fructose-1,6-bisphosphatase, GlpX type (EC 3.1.3.11) OR Fructose-1,6-bisphosphatase, type V, archaeal (EC 3.1.3.11) OR Fructose-1,6-bisphosphatase, type I (EC 3.1.3.11) OR Fructose-1,6-bisphosphatase, Bacillus type (EC 3.1.3.11) OR Fructose-1,6-bisphosphatase, Mycobacterial type SUP1 (EC 3.1.3.11) OR Fructose-bisphosphate aldolase/bisphosphatase ancestral bifunctional (EC 4.1.2.13) (EC 3.1.3.11)
H2O + ATP + Pyruvate => Phosphate + AMP + Phosphoenolpyruvate + 3 H+ (rxn00147; conditional)
  requires: Phosphoenolpyruvate synthase (EC 2.7.9.2) OR (Putative phosphoenolpyruvate synthase/pyruvate phosphate dikinase, C-terminal domain AND Putative phosphoenolpyruvate synthase/pyruvate phosphate dikinase, N-terminal domain)
D-fructose-1,6-bisphosphate <=> Glycerone-phosphate + Glyceraldehyde3-phosphate (rxn00786; conditional)
  requires: Fructose-bisphosphate aldolase class II (EC 4.1.2.13) OR Fructose-bisphosphate aldolase class I (EC 4.1.2.13) OR Fructose-bisphosphate aldolase, archaeal class I (EC 4.1.2.13) OR Fructose-bisphosphate aldolase class II (EC 4.1.2.13) homolog OR Fructose-bisphosphate aldolase/bisphosphatase ancestral bifunctional (EC 4.1.2.13) (EC 3.1.3.11)
H2O + 5,10-Methenyltetrahydromethanopterin <=> H+ + 5-Formyl-H4MPT (rxn02480; conditional)
  requires: N(5),N(10)-methenyltetrahydromethanopterin cyclohydrolase (EC 3.5.4.27)
CoM [cytosol] + 5-Methyl-H4MPT [cytosol] + 2 Na+ [cytosol] <=> H4MPT [cytosol] + Methyl CoM [cytosol] + 2 Na+ [extracellular] (rxn03020; conditional)
  requires: N5-methyltetrahydromethanopterin:coenzyme M methyltransferase subunit F (EC 2.1.1.86) AND N5-methyltetrahydromethanopterin:coenzyme M methyltransferase subunit D (EC 2.1.1.86) AND N5-methyltetrahydromethanopterin:coenzyme M methyltransferase subunit H (EC 2.1.1.86) AND N5-methyltetrahydromethanopterin:coenzyme M methyltransferase subunit E (EC 2.1.1.86) AND N5-methyltetrahydromethanopterin:coenzyme M methyltransferase subunit G (EC 2.1.1.86) AND N5-methyltetrahydromethanopterin:coenzyme M methyltransferase subunit A (EC 2.1.1.86) AND N5-methyltetrahydromethanopterin:coenzyme M methyltransferase subunit B (EC 2.1.1.86) AND N5-methyltetrahydromethanopterin:coenzyme M methyltransferase subunit C (EC 2.1.1.86)
Methyl CoM + HTP <=> H+ + Methane + CoM-S-S-CoB (rxn03127; conditional)
  requires: Methyl coenzyme M reductase alpha subunit (EC 2.8.4.1) AND Methyl coenzyme M reductase I alpha subunit (EC 2.8.4.1) AND Methyl coenzyme M reductase gamma subunit (EC 2.8.4.1) AND Methyl coenzyme M reductase beta subunit (EC 2.8.4.1) AND coenzyme-B sulfoethylthiotransferase (EC 2.8.4.1)
H+ + CoM-S-S-CoB + Dihydromethanophenazine <=> CoM + HTP + Methanophenazine (rxn03126; conditional)
  requires: CoB--CoM heterodisulfide reductase subunit B (EC 1.8.98.1) OR CoB--CoM heterodisulfide reductase subunit C (EC 1.8.98.1) OR CoB--CoM heterodisulfide reductase subunit A (EC 1.8.98.1)
H+ + Coenzyme F420 + 5,10-Methylenetetrahydromethanopterin <=> Reduced coenzyme F420 + 5,10-Methenyltetrahydromethanopterin (rxn03079; conditional)
  requires: Methylene tetrahydromethanopterin dehydrogenase (EC 1.5.99.9) OR F420-dependent methylenetetrahydromethanopterin dehydrogenase (EC 1.5.99.9)
Reduced coenzyme F420 + 5,10-Methylenetetrahydromethanopterin <=> Coenzyme F420 + 5-Methyl-H4MPT (rxn03085; conditional)
  requires: F420-dependent N(5),N(10)-methylenetetrahydromethanopterin reductase (EC 1.5.99.11)
Coenzyme F420 + H2 <=> Reduced coenzyme F420 (rxn06299; conditional)
  requires: (Coenzyme F420 hydrogenase alpha subunit (FruA) (EC 1.12.98.1) AND Coenzyme F420 hydrogenase alpha subunit (FrcA) (EC 1.12.98.1) AND Coenzyme F420 hydrogenase beta subunit (FruB) (EC 1.12.98.1) AND Coenzyme F420 hydrogenase beta subunit (FrcB) (EC 1.12.98.1) AND coenzyme F420 hydrogenase (EC 1.12.98.1) AND Coenzyme F420 hydrogenase gamma subunit (FruG) (EC 1.12.98.1) AND Coenzyme F420 hydrogenase gamma subunit (FrcG) (EC 1.12.98.1)) OR Coenzyme F420-reducing hydrogenase related protein
CoA + Pyruvate + 2 Oxidizedferredoxin => CO2 + Acetyl-CoA + H+ + 2 Reducedferredoxin (rxn13974; conditional)
  requires: (Pyruvate:ferredoxin oxidoreductase, beta subunit (EC 1.2.7.1) AND Pyruvate:ferredoxin oxidoreductase, gamma subunit (EC 1.2.7.1) AND Pyruvate:ferredoxin oxidoreductase, delta subunit (EC 1.2.7.1) AND Pyruvate:ferredoxin oxidoreductase, alpha subunit (EC 1.2.7.1)) OR 2-oxoglutarate/2-oxoacid ferredoxin oxidoreductase, alpha subunit (EC 1.2.7.-) OR 2-oxoglutarate/2-oxoacid ferredoxin oxidoreductase, beta subunit (EC 1.2.7.-) OR 2-oxoglutarate/2-oxoacid ferredoxin oxidoreductase, gamma subunit (EC 1.2.7.-)
CoA + CO + 5-Methyl-H4MPT => Acetyl-CoA + H+ + H4MPT (rxn15962; conditional)
  requires: CO dehydrogenase/acetyl-CoA synthase subunit beta, acetyl-CoA synthase (EC 2.3.1.169) AND CO dehydrogenase/acetyl-CoA synthase, acetyl-CoA synthase subunit (EC 2.3.1.169)